solanid-3-one (cpd46698) in ModelSEED biochemistry

formula C27H44NO, charge 1, mass 398.651; SMILES C[C@H]1CC[C@@H]2[C@@H](C)[C@H]3[C@H](C[C@H]4[C@@H]5CCC6CC(=O)CC[C@]6(C)[C@H]5CC[C@]34C)[NH+]2C1; InChIKey DCQBOIHKCBTVFH-XCIZRCLMSA-O

MetaCyc CPD-22279

Formed in:
- NAD + demissidine <=> NADH + H+ + solanid-3-one (rxn57624)
- NADH + H+ + solanid-4-en-3-one <=> NAD + solanid-3-one (rxn60370)